Glycan: (Gal)1 (Galf)1 (Glc)1 (Man)1 (S)1
KEGG glycan G06472

Properties:
- Mass: 746.6
- Composition: (Gal)1 (Galf)1 (Glc)1 (Man)1 (S)1

Cross-references:
- CCSD
- GlyTouCan: G87918CK
- JCGGDB: JCGG-STR012494
